One subsystem of OptFlux repository model iSO783, a genome-scale metabolic model of Shewanella oneidensis MR-1: 2 reactions and 2 genes.

1. hydroxyacylglutathione hydrolase, EC 3.1.2.6
   H2O + R S Lactoylglutathione -> Reduced glutathione + H + D Lactate  (cytosol)
   Genes: SO2563

2. lactoylglutathione lyase, EC 4.4.1.5
   Reduced glutathione + Methylglyoxal -> R S Lactoylglutathione  (cytosol)
   Genes: SO2044

Genes: SO2563, SO2044

Subsystem: Methylglyoxal Metabolism